Phosphatidylinositol signaling system in Arabidopsis thaliana
Subsystem of OptFlux repository model AraGEM, a genome-scale metabolic model of Arabidopsis thaliana. It holds 13 reactions and 24 genes.

reaction | equation | compartment | EC | gene rule | PMID
inositol-1(or 4)-monophosphatase, putative / inositol monophosphatase, putative / IMPase, putative | Inositol 1-phosphate + H2O_c ⇌ myo-Inositol + Orthophosphate_c | cytosol | 3.1.3.25 | VTC4 [AT3G02870] | -
CDP-diacylglycerol--inositol 3-phosphatidyltransferase / phosphatidylinositol synthase (PIS1) | CDP-diacylglycerol + myo-Inositol → CMP + 1-Phosphatidyl-D-myo-inositol | cytosol | 2.7.8.11 | PIS1 [AT1G68000] or PIS2 [AT4G38570] | -
phosphatidylinositol 3-kinase (PI3K) | ATP_c + 1-Phosphatidyl-D-myo-inositol → ADP_c + 1-Phosphatidyl-1D-myo-inositol 3-phosphate | cytosol | 2.7.1.137 | VPS34 [AT1G60490] | -
ATPI4K ALPHA (Arabidopsis thaliana phosphatidylinositol 4-kinase alpha); inositol or phosphatidylinositol kinase | ATP_c + 1-Phosphatidyl-D-myo-inositol → ADP_c + 1-Phosphatidyl-1D-myo-inositol 4-phosphate | cytosol | 2.7.1.67 | ATPI4K ALPHA [AT1G49340] | -
phosphatidylinositol-4-phosphate 5-kinase family protein | ATP_c + 1-Phosphatidyl-1D-myo-inositol 4-phosphate → ADP_c + 1-Phosphatidyl-D-myo-inositol 4,5-bisphosphate | cytosol | 2.7.1.68 | AT1G10900 or PIP5K1 [AT1G21980] or AT1G60890 or FAB1C [AT1G71010] or PIP5K2 [AT1G77740] or PIP5K3 [AT2G26420] or PIP5K5 [AT2G41210] or PIP5K6 [AT3G07960] or PIP5K9 [AT3G09920] or FAB1B [AT3G14270] or PIP5K4 [AT3G56960] or FAB1A [AT4G33240] | -
inositol-1(or 4)-monophosphatase, putative / inositol monophosphatase, putative / IMPase, putative | 1D-myo-Inositol 3-phosphate + H2O_c → myo-Inositol + Orthophosphate_c | cytosol | 3.1.3.25 | VTC4 [AT3G02870] | -
diacylglycerol kinase (ATDGK1) | ATP_c + 1,2-Diacyl-sn-glycerol → ADP_c + Phosphatidate | cytosol | 2.7.1.107 | DGK1 [AT5G07920] or DGK2 [AT5G63770] | -
phosphatidate cytidylyltransferase / CDP-diglyceride synthetase (CDS1) | CTP_c + Phosphatidate → Pyrophosphate_c + CDP-diacylglycerol | cytosol | 2.7.7.41 | CDS1 [AT1G62430] or AT4G26770 | -
3(2),5-bisphosphate nucleotidase | 1D-myo-Inositol 1,4-bisphosphate + H2O_c → myo-Inositol 4-phosphate + Orthophosphate_c | cytosol | 3.1.3.57 | SAL1 [AT5G63980] | -
inositol-1(or 4)-monophosphatase, putative / inositol monophosphatase, putative / IMPase, putative | myo-Inositol 4-phosphate + H2O_c → myo-Inositol + Orthophosphate_c | cytosol | 3.1.3.25 | VTC4 [AT3G02870] | -
3(2),5-bisphosphate nucleotidase | 1D-myo-Inositol 1,3,4-trisphosphate + H2O_c → D-myo-Inositol 3,4-bisphosphate + Orthophosphate_c | cytosol | 3.1.3.57 | SAL1 [AT5G63980] | -
expressed protein | Phosphatidylinositol-3,4,5-trisphosphate + H2O_c → 1-Phosphatidyl-D-myo-inositol 4,5-bisphosphate + Orthophosphate_c | cytosol | 3.1.3.67 | PEN2 [AT3G19420] or PEN3 [AT3G50110] | -
protein kinase (ADK1) | 1D-myo-Inositol 1,3,4,5,6-pentakisphosphate + ATP_c → myo-Inositol hexakisphosphate + ADP_c | cytosol | 2.7.1.158 | - | -

Genes: VTC4, CDS1, AT4G26770, PIS1, PIS2, DGK1, DGK2, VPS34, SAL1, AT1G10900, PIP5K1, AT1G60890, FAB1C, PIP5K2, PIP5K3, PIP5K5, PIP5K6, PIP5K9, FAB1B, PIP5K4, FAB1A, PEN2, PEN3, ATPI4K ALPHA